Comp2FlowMRIContrast_0 (Physiome JSim model)

MODEL NUMBER: 0265 MODEL NAME: Comp2FlowMRIContrast SHORT DESCRIPTION: Model for analysis of NMR contrast agents from MRI signal from an organ region of interest (ROI) DIAGRAM
+-----------------------------------------+ Flow*GdDPTAin*Scalar----> G -->Flow*GdDPTA1 Flow*Win----------------> GdDPTA1+W1--->WS1 -->Flow*W1 | (conversion) -->Flow*WS1 | | | TR | | WS1--->W1 | | (spin relaxation) | | | | GdDPTA1 W1 WS1 | | ^ ^ ^ V1 | +-----|PS---------|PSw----|PSw------------+ | v v v | | GdDPTA2 W2 WS2 | | | | G | | GdDPTA2+W2--->WS2 | | (conversion) | | | | TR | | WS2--->W2 V2 | +-----------------------------------------+ DETAILED DESCRIPTION: Two compartment model for MRI contrast using GdDTPA (gadolinium chelated with diethylenetriamine penta-acetic acid to convert water (W) to water spin (WS). The permeability-surface are product for GdDPTA is PS and for W and WS is PSw. The spin relaxation which converts WS back to W is given by Tr. V1 is the volume of the flowing region and V2 is the volume of the exchange region. The conversion rate is governed by G.
Kroll et al. 1996 uses an axially-distributed 1-regional BTEX to analyze data from polylysine-bound GdDTPA, and intravascular indicator. Kroll did not account for WS outside of the vascular space. The WS-Gd relationship was taken to be a saturation curve (Langmuir isotherm). There was no non-exchanging vascular space distinguished from the capillary plasma. Hematocrit was not accounted for.
KEY WORDS: Transport physiology, Flow, Compartmental, NMR contrast agent, functional MRI, Gadolinium, flow estimation from residue curves, permeating GdTPA, GdDpta polylysine, myocardial blood flow hetergeneity, regional tissue blood flows, capillary-tissue exchange, CTEX, interstitial fluid space, Tutorial
REFERENCES: Kroll K, Wilke N, Jerosch-Herold M, Wang Y, Zhang Y, Bache RJ, and Bassingthwaighte JB. Modeling regional myocardial flows from residue functions of an intravascular indicator. Am J Physiol: 271:H1643-55, 1996.
REVISION HISTORY: Dec 2009: GR Revision of variable and parameter names.
JSim SOFTWARE COPYRIGHT AND REQUEST FOR ACKNOWLEDGMENT OF USE:
JSim software was developed with support from NIH grants HL088516, and HL073598. Please cite these grants in any publication for which this software is used and send one reprint of published abstracts or articles to the address given below. Academic use is unrestricted. Software may be copied so long as this copyright notice is included.
Contact Information:
The National Simulation Resource, Director J. B. Bassingthwaighte, Department of Bioengineering, University of Washington, Seattle, WA 98195-5061


Rules and equations
- d(GdDPTA2)/dt = PS / V2 * (GdDPTA1 - GdDPTA2)
- d(W1)/dt = Flow * (Win - W1) / V1 - G * GdDPTA1 * W1 + WS1 / Tr + PSw / V1 * (W2 - W1)
- d(W2)/dt = G * GdDPTA2 * W2 * (-1) + WS2 / Tr - PSw / V2 * (W2 - W1)
- d(WS1)/dt = Flow * WS1 * (-1) / V1 + G * GdDPTA1 * W1 - WS1 / Tr + PSw / V1 * (WS2 - WS1)
- d(WS2)/dt = G * GdDPTA2 * W2 - WS2 / Tr - PSw / V2 * (WS2 - WS1)
- d(GdDPTA1)/dt = Flow * (scalar * GdDPTAin - GdDPTA1) / V1 + PS / V1 * (GdDPTA2 - GdDPTA1)

Parameters
Tr = 1 second; V2 = 0.1 ml; V1 = 0.05 ml; WS2 = 0 mM; WS1 = 0 mM; Flow = 0.02 ml/sec; PS = 0.002 ml/sec; G = 0.8 mM^-1/sec; Win mM; W2 = 1 mM; GdDPTA2 = 0 mM; W1 = 1 mM
GdDPTA1 = 0 mM; GdDPTAin mM; PSw = 0.1 ml/sec; scalar = 1